Reaction: acetyl-CoA + Deacetylcolchicine = CoA + (S)-colchicine
Mass and charge balanced.
Compounds:
- acetyl-CoA (MNXM1104266; chebi:57288), C23H34N7O17P3S, charge -4, SMILES CC(=O)SCCNC(=O)CCNC(=O)[C@H](O)C(C)(C)COP(=O)([O-])OP(=O)([O-])OC[C@H]1O[C@@H](N2C=NC3=C2N=CN=C3N)[C@H](O)[C@@H]1OP(=O)([O-])[O-]
- Deacetylcolchicine (MNXM11303; chebi:80676), C20H23NO5, charge 0, SMILES COC1=CC=C2C(=CC1=O)[C@@H](N)CCC1=CC(OC)=C(OC)C(OC)=C12
- CoA (MNXM727276; chebi:57287), C21H32N7O16P3S, charge -4, SMILES CC(C)(COP(=O)([O-])OP(=O)([O-])OC[C@H]1O[C@@H](N2C=NC3=C2N=CN=C3N)[C@H](O)[C@@H]1OP(=O)([O-])[O-])[C@@H](O)C(=O)NCCC(=O)NCCS
- (S)-colchicine (MNXM733930; chebi:27882), C22H25NO6, charge 0, SMILES COC1=CC=C2C(=CC1=O)[C@@H](NC(C)=O)CCC1=C2C(OC)=C(OC)C(OC)=C1

The same reaction in each source database:
- KEGG: Deacetylcolchicine + Acetyl-CoA <=> Colchicine + CoA
- MetaCyc: deacetylcolchicine + acetyl-CoA => H+ + (S)-colchicine + coenzyme A
- ModelSEED: Acetyl-CoA + Deacetylcolchicine = CoA + H+ + Colchicine

Names: RXN-9210.c
EC numbers: 2.3.1; 2.3.1.-
Source identifiers: KEGG R08453, MetaCyc RXN-9210, ModelSEED rxn25453
MetaNetX MNXR150274
